A KEGG ortholog group

Functional classification:
  KEGG Orthology (KO) > Brite Hierarchies > Protein families: genetic information processing > Membrane trafficking
  Membrane trafficking > Endosome - Lysosome transport > Rab GTPases and associated proteins > Rab associated proteins

Name of this ortholog: DENN domain-containing protein 10
KEGG ortholog K28414
Symbol: DENND10

Genes in model organisms:
  Homo sapiens (human): DENND10
  Mus musculus (house mouse): Dennd10
  Rattus norvegicus (rat): Dennd10
  Danio rerio (zebrafish): dennd10

Cross-references:
  GO: 0005085

References:
  Zhang J et al. DENN domain-containing protein FAM45A regulates the homeostasis of late/multivesicular endosomes. Biochim Biophys Acta Mol Cell Res 1866:916-929 (2019) PMID:30771381
